Gene cluster studied by experiment.
Organism: Xanthomonas citri pv. citri str. 306
Genome: NC_003919.1, 3056086-3070365
Loci: XAC_RS13215-XAC_RS13250 (XAC2595-XAC2602)
Evidence: RNA-seq, growth assay
PMID: 37855631

Genes in order:

XAC_RS13215, 1-1122 (+): transcription factor, LacI,DBD-SUPERFAMILY + 0036955
XAC_RS13220, 1251-2876 (-): CAZyme, GH13_2
XAC_RS13225, 2924-4402 (-): transporter, TC 2.A.2.6.3
XAC_RS13230, 4399-6585 (-): hypothetical protein
XAC_RS13235, 6828-8909 (+): CAZyme, GH97
XAC_RS13245, 9222-11996 (+): transporter, TC 1.B.14.12.1
XAC_RS13250, 12664-14280 (-): CAZyme, GH13_23

Name of this entry: starch degradation locus of Xanthomonas citri pv. citri str. 306 (PUL0719).